EC 2.8.3.2: oxalate CoA-transferase (BRENDA)
KEGG pathways: Glyoxylate and dicarboxylate metabolism
MetaCyc pathways: oxalate degradation II; oxalate degradation III

Protein in Cupriavidus oxalaticus: studied in [Quayle 1961]
Natural substrates and products in Cupriavidus oxalaticus: succinyl-CoA + oxalate -> succinate + oxalyl-CoA [Quayle 1961]

References:
[Quayle 1961] Quayle, J.R.; Keech., D.B.; Taylor, G.A. Carbon assimilation by Pseudomonas oxalaticus (OXI). 4. Metabolism of oxalate in all-free extracts of the organism grown on oxalate (1961), Biochem. J., 78, 225-236.